Kinetic measurements of one enzymatic reaction
Homo sapiens: Phosphoric monoester hydrolases (EC 3.1.3), NT5C (Q8TCD5). Source: Cytosolic and mitochondrial deoxyribonucleotidases: activity with substrate analogs, inhibitors and implications for therapy (PMID 12907246).
  forward direction; rate law Michaelis-Menten; recombinant; pH 7.5; Vmax 0.00035 katal g^-1, Km(3'-Azido-3'-deoxythymidine 5'-phosphate) 0.0024 M, Vmax/Km(3'-Azido-3'-deoxythymidine 5'-phosphate) 0.15 katal M^-1 g^-1
Homo sapiens: Phosphoric monoester hydrolases (EC 3.1.3), NT5M (Q9NPB1). Source: Cytosolic and mitochondrial deoxyribonucleotidases: activity with substrate analogs, inhibitors and implications for therapy (PMID 12907246).
  forward direction; rate law Michaelis-Menten; recombinant; pH 7.5; Km(3'-Azido-3'-deoxythymidine 5'-phosphate) 0.0025 M, Vmax/Km(3'-Azido-3'-deoxythymidine 5'-phosphate) 0.05667 katal M^-1 g^-1, Vmax 0.00014 katal g^-1
Mus musculus: Phosphoric monoester hydrolases (EC 3.1.3), Nt5c (Q9JM14). Source: Cytosolic and mitochondrial deoxyribonucleotidases: activity with substrate analogs, inhibitors and implications for therapy (PMID 12907246).
  forward direction; rate law Michaelis-Menten; recombinant; pH 7.5; Km(3'-Azido-3'-deoxythymidine 5'-phosphate) 0.0036 M, Vmax 0.003967 katal g^-1, Vmax/Km(3'-Azido-3'-deoxythymidine 5'-phosphate) 1.1 katal M^-1 g^-1

Reaction: H2O + 3'-Azido-3'-deoxythymidine 5'-phosphate <-> Phosphate + Zidovudine (SABIO-RK)
MetaNetX Reaction: MNXR133918